Relations of Homo sapiens KRTAP13-3 in Comparative Toxicogenomics Database, through Pathway Commons
Gene-to-gene relations here were derived automatically, often by joining two papers through a shared chemical. They need not mean that one gene acts on the other.

KRTAP13-3 is affected by CGP 52608 [PMID 28238834]; Resveratrol [PMID 23557933]; benzo[a]pyrene [PMID 27901495]; malathion [PMID 37047231]; valproic acid [PMID 29154799].
KRTAP13-3 is in a complex with RORA.